MNXR140092: reaction in the MetaNetX namespace

Reaction: Fe(2+) (MNXM1370983) + an oxidized c-type cytochrome (MNXM230) = Fe(3+) (MNXM1370984) + a reduced c-type cytochrome (MNXM731959)
Mass and charge balanced.
EC numbers: 1.9.98.1 (Transferred entry: 1.16.2.1)

The same reaction in each source database:
- MetaCyc IRON--CYTOCHROME-C-REDUCTASE-RXN: Fe3+ + a reduced c-type cytochrome = Fe2+ + an oxidized c-type cytochrome
